# starch degradation locus of Dickeya dadantii (PUL0373)

Experimentally studied polysaccharide utilization locus (dbCAN-PUL).
Substrate: starch
Direction: degradation
Organism: Dickeya dadantii
Genome: CP002038.1, 406834-413500
Loci: scrKYABR
Evidence: enzyme activity assay
PMID: 19734309
CAZyme families: GH32
Paper: Catabolism of raffinose, sucrose, and melibiose in Erwinia chrysanthemi 3937. 19734309, J Bacteriol. 2009 Nov;191(22):6960-7. doi: 10.1128/JB.00594-09. Epub 2009 Sep 4.

Erwinia chrysanthemi (Dickeya dadantii) is a plant pathogenic bacterium that has a large capacity to degrade the plant cell wall polysaccharides. The present study reports the metabolic pathways used by E. chrysanthemi to assimilate the oligosaccharides sucrose and raffinose, which are particularly abundant plant sugars. E. chrysanthemi is able to use sucrose, raffinose, or melibiose as a sole carbon source for growth. The two gene clusters scrKYABR and rafRBA are necessary for their catabolism. The phenotypic analysis of scr and raf mutants revealed cross-links between the assimilation pathways of these oligosaccharides. Sucrose catabolism is mediated by the genes scrKYAB. While the raf cluster is sufficient to catabolize melibiose, it is incomplete for raffinose catabolism, which needs two additional steps that are provided by scrY and scrB. The scr and raf clusters are controlled by specific repressors, ScrR and RafR, respectively. Both clusters are controlled by the global activator of carbohydrate catabolism, the cyclic AMP receptor protein (CRP). E. chrysanthemi growth with lactose is possible only for mutants with a derepressed nonspecific lactose transport system, which was identified as RafB. RafR inactivation allows the bacteria to the assimilate the novel substrates lactose, lactulose, stachyose, and melibionic acid. The raf genes also are involved in the assimilation of alpha- and beta-methyl-D-galactosides. Mutations in the raf or scr genes did not significantly affect E. chrysanthemi virulence. This could be explained by the large variety of carbon sources available in the plant tissue macerated by E. chrysanthemi.

Genes in order:

Dda3937_01265 (scrR), 1-1041 (-): transcription factor, LacI,DBD-SUPERFAMILY + 0044558
Dda3937_01266 (scrB), 1070-2482 (-): CAZyme, GH32
Dda3937_01267 (scrA), 2482-3852 (-): transporter, TC 4.A.1.2.1
Dda3937_01268 (scrY), 3934-5550 (-): transporter, TC 1.B.3.1.2
Dda3937_01269 (scrK), 5744-6667 (-): signal transduction protein, PfkB